Hydrocortisone
Cyprinus carpio, Comparative Toxicogenomics Database, MeSH D006854

Hydrocortisone results in increased expression of mRNA:
- COX1, COX2, COX3, FGG (PMID 16835292)
